One subsystem of OptFlux repository model iAK692, a genome-scale metabolic model of an organism that the file does not name: 2 reactions.

- adenine [cytosol] <=> adenine [extra_organism]. Adtex, no gene assigned. Closed in the default model.
Boundary reactions, extra_organism, closed by default: adenine.

Subsystem: Adenine exchange